Organism: Thermoanaerobacter pseudethanolicus (strain ATCC 33223 / 39E) (Clostridium thermohydrosulfuricum)

Member: Elongation factor P, gene efp (Teth39_1086), UniProt B0K9C8
  Location: Cytoplasm
  Function: Involved in peptide bond synthesis. Stimulates efficient translation and peptide-bond synthesis on native or reconstituted 70S ribosomes in vitro. Probably functions indirectly by altering the affinity of the ribosome for aminoacyl-tRNA, thus increasing their reactivity as acceptors for peptidyl transferase.
  Evidence for the pathway: by sequence model

Pathway: polypeptide chain elongation (protein biosynthesis) in Thermoanaerobacter pseudethanolicus (strain ATCC 33223 / 39E) (Clostridium thermohydrosulfuricum).
